Mitochondrial pathway: Complex III
Species: Mus musculus
Database: MitoCarta3.0 (Rath et al. 2021, PMID:33174596)
Parent terms: is a OXPHOS
Child terms with annotated genes: CIII subunits (10); CIII assembly factors (6)

CIII subunits (10):
Cyc1 mt-Cytb Uqcr10 Uqcr11 Uqcrb Uqcrc1 Uqcrc2 Uqcrfs1 Uqcrh Uqcrq

CIII assembly factors (6):
- Bcs1l (BCS1 homolog, ubiquinol-cytochrome c reductase complex chaperone)
- Lyrm7 (LYR motif containing 7)
- Ttc19 (tetratricopeptide repeat domain 19)
- Uqcc1 (ubiquinol-cytochrome c reductase complex assembly factor 1)
- Uqcc2 (ubiquinol-cytochrome c reductase complex assembly factor 2)
- Uqcc3 (ubiquinol-cytochrome c reductase complex assembly factor 3)
